MNXR143228: Mannose inositol phosphorylceramide ceramide 2 26C phospholipase C

Reaction: Mannose inositol phosphorylceramide ceramide 2 26C (yeast specific) + 100 H2O = 100 Ceramide 2 Phytosphingosinen C260 + 100 mannosylinositol-1-phosphate
Not balanced or not checked.
Compounds:
- Mannose inositol phosphorylceramide ceramide 2 26C (yeast specific) (MNXM12211; biggM:mipc226_SC)
- H2O (WATER; mnx:WATER), H2O, charge 0, SMILES [H]O[H]
- Ceramide 2 Phytosphingosinen C260 (MNXM2989; biggM:cer2_26)
- mannosylinositol-1-phosphate (MNXM61129; chebi:139147), C12H21O14P, charge -2, SMILES O=P([O-])([O-])O[C@@H]1[C@H](O)[C@H](O)[C@@H](O)[C@H](O)[C@H]1OC1O[C@H](CO)[C@@H](O)[C@H](O)[C@@H]1O

The same reaction in each source database:
- BiGG MIPC226PLC_SC (Mannose inositol phosphorylceramide ceramide 2 26C phospholipase C): H+ + Ceramide 2  Phytosphingosinen C260  C44H89NO4 + Mannose 1D myo Inositol 1 phosphate C12H21O14P1 = H2O H2O + 0.01 Mannose inositol phosphorylceramide  ceramide 2  26C   yeast specific C5600H10900N100O1700P100
